# C1QTNF1 (C1q and TNF related 1)

Organism: Homo sapiens
Source: CollecTRI2
Regulator class: other regulator or complex
Content: signed links from curated resources and from text mining of abstracts (ExTRI2); counts in brackets are statements of an increase or a decrease

Activated targets (3):
- CYP11B2 (cytochrome P450 family 11 subfamily B member 2): GOA; PMID 18171693
- NR4A2 (nuclear receptor subfamily 4 group A member 2): GOA; PMID 18171693
- NR4A1 (nuclear receptor subfamily 4 group A member 1): GOA; PMID 18171693
